RHEA:35751: kanosamine kinase

Enzyme classification: EC 2.7.1.179, kanosamine kinase
Equation: kanosamine + ATP = D-kanosamine 6-phosphate + ADP + H(+)
Left side:
- kanosamine [3-amino-3-deoxy-D-glucopyranose(1+)]: CHEBI:72732; formula C6H14NO5, charge 1; SMILES [NH3+][C@H]1[C@H](O)[C@@H](CO)OC(O)[C@@H]1O
- ATP [ATP(4−)]: CHEBI:30616; formula C10H12N5O13P3, charge -4; SMILES Nc1ncnc2c1ncn2[C@@H]1O[C@H](COP(=O)([O-])OP(=O)([O-])OP(=O)([O-])[O-])[C@@H](O)[C@H]1O
Right side:
- D-kanosamine 6-phosphate [3-amino-3-deoxy-6-O-phosphono-D-glucopyranose(1−)]: CHEBI:72748; formula C6H13NO8P, charge -1; SMILES [NH3+][C@H]1[C@H](O)[C@@H](COP(=O)([O-])[O-])OC(O)[C@@H]1O
- ADP [ADP(3−)]: CHEBI:456216; formula C10H12N5O10P2, charge -3; SMILES Nc1ncnc2c1ncn2[C@@H]1O[C@H](COP(=O)([O-])OP(=O)([O-])[O-])[C@@H](O)[C@H]1O
- H(+) [hydron]: CHEBI:15378; formula H, charge 1; SMILES [H+]
Reaction SMILES (left to right): [NH3+][C@H]1[C@H](O)[C@@H](CO)OC(O)[C@@H]1O.NC1=NC=NC2=C1N=CN2[C@@H]1O[C@H](COP(=O)([O-])OP(=O)([O-])OP(=O)([O-])[O-])[C@@H](O)[C@H]1O>>[NH3+][C@H]1[C@H](O)[C@@H](COP(=O)([O-])[O-])OC(O)[C@@H]1O.NC1=NC=NC2=C1N=CN2[C@@H]1O[C@H](COP(=O)([O-])OP(=O)([O-])[O-])[C@@H](O)[C@H]1O.[H+]
Status: approved, chemically balanced.
Cross-references: MetaCyc RXN-9581; KEGG R06588

Enzymes curated in Swiss-Prot (1 proteins, 1 organisms):
- Amycolatopsis mediterranei (strain S699) (Nocardia mediterranei): rifN, Kanosamine kinase (G0FS68; experimental; PMID:12207505)

Literature: PMID:12207505
